# 17q21.2
Organism: Homo sapiens
Source: CancerGeneCensus, chr band

Members (5):
CCR7, RARA, SMARCE1, STAT3, STAT5B